A KEGG ortholog group

## Diseases
- Abnormal thyroid hormone metabolism (H01186)

## Functional classification
- KEGG Orthology (KO) > Brite Hierarchies > Protein families: genetic information processing > Messenger RNA biogenesis
- KEGG Orthology (KO) > Brite Hierarchies > Protein families: genetic information processing > Translation factors
- Messenger RNA biogenesis > Eukaryotic type > mRNA surveillance and transport factors > Surveillance factors > Other surveillance factors
- Translation factors > Eukaryotic type > Elongation factors > Elongation associated factors

The ortholog described above: selenocysteine insertion sequence-binding protein 2
KEGG ortholog K19539
Symbol: SECISBP2, SBP2

## Genes in model organisms
- Homo sapiens (human): SECISBP2, SECISBP2L
- Mus musculus (house mouse): Secisbp2l, Secisbp2
- Drosophila melanogaster (fruit fly): Sbp2
- Rattus norvegicus (rat): Secisbp2l, Secisbp2
- Danio rerio (zebrafish): secisbp2l

## Cross-references
- GO: 0003730 0035368

## References
- Schoenmakers E et al. Mutations in the selenocysteine insertion sequence-binding protein 2 gene lead to a multisystem selenoprotein deficiency disorder in humans. J Clin Invest 120:4220-35 (2010) doi:10.1172/JCI43653
- Copeland PR et al. A novel RNA binding protein, SBP2, is required for the translation of mammalian selenoprotein mRNAs. EMBO J 19:306-14 (2000) doi:10.1093/emboj/19.2.306
